A biosynthetic gene cluster
Organism: Talaromyces stipitatus ATCC 10500 (NCBI taxon 441959)
Biosynthetic class: PKS
Locus: EQ962653.1, positions 753988-785137
Annotation: completeness unknown, quality questionable.

Genes, in cluster order
TSTA_083230 (EED21090.1; 211 aa, - strand): aldo/keto reductase, putative. predicted role: biosynthetic, additional
TSTA_083240 (EED21091.1; 525 aa, - strand): conserved hypothetical protein
TSTA_083250 (EED21092.1; 773 aa, + strand): C6 transcription factor, putative
TSTA_083260 (EED21093.1; 399 aa, - strand): cytochrome P450, putative. predicted role: biosynthetic, additional; domains p450
TSTA_083270 (EED21094.1; 424 aa, + strand): monooxygenase, putative. predicted role: other
TSTA_083280 (EED21095.1; 133 aa, + strand): conserved hypothetical protein
TSTA_083290 (EED21096.1; 325 aa, + strand): conserved hypothetical protein
TSTA_083290_rename1 (EED21097.1; 303 aa, + strand): conserved hypothetical protein
TSTA_083300 (EED21098.1; 249 aa, - strand): dienelactone hydrolase, putative
TSTA_083310 (EED21099.1; 2157 aa, - strand): polyketide synthase, putative. predicted role: biosynthetic; domain order SAT - PKS_KS(Iterative-KS) - PKS_AT - PT - ACP - PP-binding - Thioesterase; EC 2.3.1.94
TSTA_083320 (EED21100.1; 389 aa, + strand): Maleylacetate reductase, putative. predicted role: biosynthetic, additional; domains Fe-ADH
TSTA_083330 (EED21101.1; 433 aa, + strand): O-methyltransferase, putative. predicted role: biosynthetic, additional
TSTA_083340 (EED21102.1; 522 aa, - strand): cytochrome P450, putative. predicted role: biosynthetic, additional; domains p450
TSTA_083350 (EED21103.1; 183 aa, + strand): conserved hypothetical protein

References: PMID 29741874

This cluster makes duclauxin (MIBiG BGC0001578).

Compounds
duclauxin: C29H22O11, 546.1162 Da; SMILES COC12C3C(OC(C)=O)C4(COC(=O)C5=C(O)C=C(C)C(C3=O)=C45)C1C(=O)C1=COC(=O)C3=C1C2=C(C)C=C3O; database ids npatlas:NPA010037